Reaction: hexadecanoyl-CoA (MNXM1106160) + 1,2-Diacyl-sn-glycerol (1,2-di-(11Z)-octadecenoyl, 18:1(11Z)/18:1(11Z)) (MNXM145577) = CoA (MNXM727276) + Triacylglycerol (18:1(11Z)/18:1(11Z)/16:0) (MNXM728750)
Not balanced or not checked.

The same reaction in each source database:
- BiGG: Coenzyme A + Triacylglycerol (18:1(11Z)/18:1(11Z)/16:0) = Palmitoyl-CoA (n-C16:0CoA) + 1,2-Diacyl-sn-glycerol (1,2-di-(11Z)-octadecenoyl, 18:1(11Z)/18:1(11Z))

Names: Acyl-CoA: diacylglycerol acyltransferase (16:0)

Source identifiers: BiGG ACOADAGAT18111Z18111Z160
MetaNetX MNXR95338
